A drug

Properties:
Formula: C13H18N6O5
Exact mass: 338.1339
Mol weight: 338.32

Efficacy:
Antiprotozoal (trichomonas)

Class:
Antiparasitic
DG01884  Imidazole antiprotozoal

The drug described above: Moxnidazole (USAN/INN)
KEGG drug D05086

Classification:
Drug groups > Antiparasitic > DG01884  Imidazole antiprotozoal

Comment:
Nitroimidazole derivative

Cross-references:
CAS: 52279-59-1
PubChem: 47206813
LigandBox: D05086
J-GLOBAL: J9.772A
